Complex: COMPASS complex
Organism: Saccharomyces cerevisiae S288C
Complex Portal accession: CPX-1039
Also called: Complex proteins associated with Set1; Set1 complex; Set1C
Assembly: Heteroundecamer

Histone methyltransferase that catalyzes methylation of Lys-4 of histone H3 and thus controls the silencing of telomeric regions. SWD1, SWD3, and SET1 constitute a core of the complex, and the absence of any of these subunits abolishes methylation of lysine 4 on histone H3. Subunits BRE2 and SDC1 are essential for trimethylation and important for mono- and dimethylation by the COMPASS complex. SPP1 is important for trimethylation, while SHG1 plays a minor role in trimethylation.

Properties: MW = 1MDa

Gene Ontology: subtelomeric heterochromatin assembly (GO:0031509); Set1C/COMPASS complex (GO:0048188); histone methyltransferase activity (H3-K4 specific) (GO:0042800); nucleus (GO:0005634)

Components:
- SWD2 (COMPASS component SWD2, UniProt P36104), 1 copy
- SWD3 (COMPASS component SWD3, UniProt P38123), 1 copy
- SHG1 (COMPASS component SHG1, UniProt P38337), 1 copy
- SET1 (Histone-lysine N-methyltransferase, H3 lysine-4 specific, UniProt P38827), 2 copies
- SWD1 (COMPASS component SWD1, UniProt P39706), 1 copy
- BRE2 (COMPASS component BRE2, UniProt P43132), 2 copies
- SPP1 (COMPASS component SPP1, UniProt Q03012), 2 copies
- SDC1 (COMPASS component SDC1, UniProt Q03323), 1 copy

EC: 2.1.1.354
Rhea reactions: RHEA:60260
Evidence: physical interaction evidence used in manual assertion (ECO:0000353); intact:EBI-1370464
References: PMID 16980427, PMID 16582434, PMID 12764140